MNXR204649: reaction in the MetaNetX namespace

Reaction: thymine (MNXM1369302) + H(+) (MNXM1) + NADPH (MNXM738702) = Dihydrothymine (MNXM1372220) + NADP(+) (MNXM5)
Mass and charge balanced.
Compounds:
- thymine (MNXM1369302; chebi:17821), C5H6N2O2, charge 0, SMILES CC1=CNC(=O)NC1=O
- H(+) (MNXM1; mnx:PROTON), H, charge 1, SMILES [H+]
- NADPH (MNXM738702; chebi:57783), C21H26N7O17P3, charge -4, SMILES NC(=O)C1=CN([C@@H]2O[C@H](COP(=O)([O-])OP(=O)([O-])OC[C@H]3O[C@@H](N4C=NC5=C4N=CN=C5N)[C@H](OP(=O)([O-])[O-])[C@@H]3O)[C@@H](O)[C@H]2O)C=CC1
- Dihydrothymine (MNXM1372220; hmdb:HMDB0000079), C5H8N2O2, charge 0, SMILES C[C@H]1CNC(=O)NC1=O
- NADP(+) (MNXM5; chebi:58349), C21H25N7O17P3, charge -3, SMILES NC(=O)C1=CC=C[N+]([C@@H]2O[C@H](COP(=O)([O-])OP(=O)([O-])OC[C@H]3O[C@@H](N4C=NC5=C4N=CN=C5N)[C@H](OP(=O)([O-])[O-])[C@@H]3O)[C@@H](O)[C@H]2O)=C1

The same reaction in each source database:
- VMH DURAD2: Nicotinamide adenine dinucleotide phosphate + 5,6-dihydrothymine => h + Nicotinamide adenine dinucleotide phosphate - reduced + Thymine
